EC 6.3.4.5: argininosuccinate synthase (BRENDA) (part 3 of 4)
Reaction: ATP + L-citrulline + L-aspartate = AMP + diphosphate + 2-(Nomega-L-arginino)succinate

Expression:
- downregulation of enzyme expression is associated with the development of platinum resistance to platinum-based drugs; Homo sapiens [Nicholson 2009]
- hepatic argininosuccinate synthase expression is hormonally regulated, expression of endothelial and inflammatory cell argininosuccinate synthase is under control of cytokines; Homo sapiens [Delage 2010]
- in the brain, changes in Ass and asl mRNA expression levels during the three phases of aestivation can be related to the supply of arginine for NO synthesis in response to conditions that resemble ischaemia and ischaemia-reperfusion during the maintenance and arousal phase of aestivation, respectively; Protopterus annectens [Chng 2014]
- threefold repression of enzyme formation by arginine; Saccharolobus solfataricus [Van de Casteele 1990]
- down-regulated (L-Arg at high concentration down-regulates Ass1 and Asl expression by negative feedback to maintain L-Arg homeostasis); Mus musculus [Huang 2014]
- down-regulated (in the kidney, there is a significant decrease in ass mRNA expression level after 6 months of aestivation. In skeletal muscle, Ass mRNA expression decreases during aestivation); Protopterus annectens [Chng 2014]
- down-regulated (tumoural enzyme downregulation by hepatocellular carcinoma, malignant melanoma, malignant pleural mesothelioma, prostate and renal cancer); Homo sapiens [Delage 2010]
- up-regulated (Ass1 expression is upregulated significantly at implantation site on day 5 of pregnancy. Ass1 expression is induced by cAMP through PKA/p-Creb signaling pathway); Mus musculus [Huang 2014]
- up-regulated (argininosuccinate synthase 1 (ASS1), is directly transactivated by p53 in response to genotoxic stress, resulting in the rearrangement of arginine metabolism. x-Ray irradiation promotes the systemic induction of Ass1); Mus musculus [Miyamoto 2017]
- up-regulated (gene expression is upregulated in primary human colorectal tumors); Homo sapiens [Bateman 2017]
- up-regulated (in liver, mRNA expression levels of Ass and Asl increase significantly during the induction phase of aestivation); Protopterus annectens [Chng 2014]
- up-regulated (increased expression in drug resistant mutant); Leishmania infantum [El Fadili 2009]
- up-regulated (overexpression of argininosuccinate synthase in primary ovarian, stomach and colorectal cancer cells results in platinum sensitive tumours); Homo sapiens [Delage 2010]

Localisation:
- at the activity level, the colocation of argininosuccinate synthetase is changing during fetal and neonatal developement and is under the control of corticosteroid and pancreatic hormones; Rattus norvegicus [Demarquoy 1995]
- caveola; Homo sapiens [Delage 2010]
- cytoplasm; Bos taurus, Rattus norvegicus, Sus scrofa [Ratner 1982, Demarquoy 1995, Wakui 1992]
- cytoplasm (the enzyme is mainly mitochondrial in fetal and new-born liver, and cytoplasmic in adult liver); Rattus norvegicus [Demarquoy 1994]
- cytosol; Rattus norvegicus, Mus musculus, Homo sapiens [Demarquoy 1995, Satoh 2008, Delage 2010, Guerreiro 2009]
- cytosol (the majority of the enzyme is in the cytosol); Leishmania donovani [Lakhal-Naouar 2012]
- mitochondrial outer membrane (outer membrane); Rattus norvegicus [Demarquoy 1995, Demarquoy 1994]
- mitochondrial outer membrane (the enzyme is mainly mitochondrial in fetal and new-born liver, and cytoplasmic in adult liver); Rattus norvegicus [Demarquoy 1994]
- vesicle (only a small proportion of the total cellular enzyme is localized in vesicles); Leishmania donovani [Lakhal-Naouar 2012]

Source tissue:
- 87% of human tumors and 5 of 7 cancer cell lines lack ASS expression, overview; Homo sapiens [Bowles 2008]
- ASS is up-regulated within 3 h after harvest showing that the induction mechanism is very sensitive to the harvest event and emphasizes the importance of the arginine biosynthetic pathway/ornithine cycle in post-harvest physiology; Agaricus bisporus [Wagemaker 2007]
- treatment of BAEC cells with tumor necrosis factor-alpha supresses argininosuccinate synthase expression. reporter gene analysis demonstrates that TNF-alpha suppresses the AS proximal promoter and electrophoretic mobility shift assay shows reduced binding to three essential Sp1 elements; Bos taurus [Goodwin 2007]
- adenocarcinoma cell line (human adenocarcinoma cell line Caco-2/TC7); Homo sapiens [Brasse-Lagnel 2006]
- amastigote (more abundantly expressed in amastigotes than in promastigotes); Leishmania donovani [Lakhal-Naouar 2012]
- aorta; Bos taurus [Goodwin 2008, Corbin 2008]
- aorta (endothelial cell); Bos taurus [Pendleton 2005]
- blood; Homo sapiens, Mus musculus [Larovere 2009, Prima 2011]
- brain; Rattus norvegicus [Arnt-Ramos 1992]
- brain (changes in Ass and Asl mRNA expression levels during the three phases of aestivation can be related to the supply of arginine for NO synthesis); Protopterus annectens [Chng 2014]
- BxPC-3 cell (pancreatic cancer cell line, low ASS expression level); Homo sapiens [Bowles 2008]
- Caco-2/TC7 cell; Homo sapiens [Brasse-Lagnel 2005]
- cap (Northern analyses of ass during fruiting body formation and post-harvest development reveals that expression is significantly up-regulated from developmental stage 3 on for all the tissues studied (gills, stip and cap). The expression reaches a maximum at the later stages of fruiting body growth, stages 6 and 7); Agaricus bisporus [Wagemaker 2007]
- CAPAN-1 cell (pancreatic cancer cell line, low ASS expression level); Homo sapiens [Bowles 2008]
- carcinoma cell line; Homo sapiens [Delage 2010]
- colorectal cancer cell; Homo sapiens [Bateman 2017]
- corpus striatum (in a rat ischemia model the striatum is examined at 24, 72 and 144 h after reperfusion and compared with rats in normal conditions. At 24 h after reperfusion, the number of the nitric oxide synthase-positive neurons and the percentage of those co-expressing argininosuccinate synthetase and argininsuccinate lyase and nitric oxide synthase are significantly increased in the animals with a longer survival); Rattus norvegicus [Bizzoco 2007]
- cotyledon; Pisum sativum [Shargool 1971]
- decidua (Ass1 is highly expressed in mouse decidua and uterine stromal cells undergoing decidualization, and argininosuccinate lyase Asl is weakly expressed in mouse decidua and uterine stromal cells undergoing decidualization); Mus musculus [Huang 2014]
- endothelial cell; Bos taurus, Homo sapiens [Goodwin 2004, Delage 2010]
- endothelial cell (aorta); Bos taurus [Pendleton 2005]
- endothelial cell (aortic); Bos taurus [Goodwin 2008, Corbin 2008]
- endothelial cell line (expression analysis is performed in bovine aortic endothelial cells (BAEC)); Bos taurus [Goodwin 2007]
- epithelial cell; Homo sapiens [Zhao 2008]
- gill (Northern analyses of ass during fruiting body formation and post-harvest development reveals that expression is significantly up-regulated from developmental stage 3 on for all the tissues studied (gills, stip and cap). The expression reaches a maximum at the later stages of fruiting body growth, stages 6 and 7); Agaricus bisporus [Wagemaker 2007]
- HEK-293 cell; Homo sapiens [Guerreiro 2009]
- hepatocyte; Mus musculus [Satoh 2008]
- HPAC cell (pancreatic cancer cell line, low ASS expression level); Homo sapiens [Bowles 2008]
- HPAF-2 cell (pancreatic cancer cell line, low ASS expression level); Homo sapiens [Bowles 2008]
- Huh-7 cell (a human hepatoma cell line); Homo sapiens [Guei 2008]
- HUVEC cell; Homo sapiens [Guerreiro 2009, Mun 2011]
- hypothalamus; Felis catus [Isayama 1997]
- inflammatory cell; Homo sapiens [Delage 2010]
- kidney; Bos taurus, Homo sapiens, Mus musculus [Ratner 1973, Delage 2010, Guerreiro 2009]
- kidney (proximal tubules); Sus scrofa [Wakui 1992]
- kidney (significant decrease in Ass mRNA expression level after 6 months of aestivation); Protopterus annectens [Chng 2014]
- liver; Bos taurus, Rattus norvegicus, Homo sapiens, Mus musculus [Ratner 1973, Saheki 1975, Saheki 1977, Rochovansky 1977, Takada 1979a, O'Brien 1979, Takada 1979b, Ratner 1982, Raushell 1983, Kumar 1985, Demarquoy 1994, Yu 1995, Satoh 2006, Guei 2008, Satoh 2008, Delage 2010, Nagasaka 2009, Prima 2011]
- liver (normal and from patients with citrullinemia); Homo sapiens [Matsuda 1979]
- liver (strong expression of both argininosuccinate synthase and argininosuccinate lyase. mRNA expression levels of Ass and Asl increase significantly during the induction phase of aestivation); Protopterus annectens [Chng 2014]
- lymphoblast (parental cell line MGL8B2 and canavanine-resistant cell line MGL8D1); Homo sapiens [Kimball 1980]
- MiaPaCa-2 cell (pancreatic cancer cell line, very low ASS expression level); Homo sapiens [Bowles 2008]
- mycelium (extraradical myecelium); Rhizophagus intraradices [Cruz 2007]
- ovary cancer cell line; Homo sapiens [Nicholson 2009]
- OVCA-433 cell; Homo sapiens [Nicholson 2009]
- PANC-1 cell (pancreatic cancer cell line, very low ASS expression level); Homo sapiens [Bowles 2008]
- pancreatic cancer cell line (pancreatic cancer cell line, low ASS expression level); Homo sapiens [Bowles 2008]
- plasma; Homo sapiens [Ibarra-Gonzalez 2010, Wu 2015]
- promastigote; Leishmania donovani [Lakhal-Naouar 2012, Sardar 2016]
- root (AM roots); Daucus carota [Cruz 2007]
- RPMI-2650 cell (a human epithelium cell line); Homo sapiens [Guei 2008]
- serum (argininosuccinate synthase accumulates in circulation within 1 h after treatment with both lipopolysaccharide alone and hepatotoxic combination of lipopolysaccharide and D-Galactosamine); Homo sapiens [Prima 2011]
- skeletal muscle (decrease in Ass mRNA expression level during aestivation, accompanied with decreases in the concentrations of arginine and NO); Protopterus annectens [Chng 2014]
- SKOV-3 cell; Homo sapiens [Nicholson 2009]
- stipe (Northern analyses of ass during fruiting body formation and post-harvest development reveals that expression is significantly up-regulated from developmental stage 3 on for all the tissues studied (gills, stip and cap). The expression reaches a maximum at the later stages of fruiting body growth, stages 6 and 7); Agaricus bisporus [Wagemaker 2007]
- SW-620 cell; Homo sapiens [Bateman 2017]
- testis; Rattus norvegicus [Yu 1995]
- urine; Homo sapiens [Ibarra-Gonzalez 2010, Wu 2015]
- uterus (Ass1 is highly expressed in mouse decidua and uterine stromal cells undergoing decidualization, and argininosuccinate lyase Asl is weakly expressed in mouse decidua and uterine stromal cells undergoing decidualization); Mus musculus [Huang 2014]

Post-translational modification:
- it is shown that IL-1beta inhibits the ASS activity through a post-translational mechanism since increase in both specific mRNA-level and protein amount can be detected after long-time exposure of Caco-2 cells to IL-1beta. The inhibiting effect of IL-1beta is linked to the production of nitric oxide (NO) induced by IL-1beta; Homo sapiens [Brasse-Lagnel 2006]
- nitrosylation (exposure of ASS to IL-1beta in Caco-2 cells induces the nitrosylation of the ASS protein); Homo sapiens [Brasse-Lagnel 2006]
- phosphoprotein (regulation of argininosuccinate synthase by dynamic phosphorylation through protein kinase A, the enzyme lacks a consensus Akt phosphorylation motif R-X-R-X-X-S/T); Bos taurus [Corbin 2008]

Variants:
- an alignment with ASS proteins from other organisms reveals high similarity with fungal (6163%) and mammalian (5155%) ASS proteins; Agaricus bisporus [Wagemaker 2007]
- clinical mutations, phenotypes, overview; Homo sapiens [Karlberg 2008]
- enzyme overexpression induces a relocalization of HSCARG; Homo sapiens [Zhao 2008]
- A192V (mutant G280R has no ASS activity, mutants A192V, R272C, and R304W have low ASS activity and abnormal kinetics. A higher Km for citrulline than in wild-type enzyme is obtained with mutants A192V, R272C, and R304W); Homo sapiens [Shaheen 1994]
- D296G (mutation of the argininosuccinate synthetase gene, found in patients); Homo sapiens [Engel 2009]
- E191Q (mutation of the argininosuccinate synthetase gene, found in patients); Homo sapiens [Engel 2009]
- G1168A (mutation results in citrullinemia type I); Homo sapiens [Larovere 2009]
- G128S (inactive); Leishmania donovani [Lakhal-Naouar 2012]
- G156del (mutation of the argininosuccinate synthetase gene, found in patients); Homo sapiens [Engel 2009]
- G280R (mutant G280R has no ASS activity, mutants A192V, R272C, and R304W have low ASS activity and abnormal kinetics. A higher Km for citrulline than in wild-type enzyme is obtained with mutants A192V, R272C, and R304W); Homo sapiens [Shaheen 1994]
- G324V (mutation of the argininosuccinate synthetase gene, found in patients); Homo sapiens [Engel 2009]
- G347R (mutation of the argininosuccinate synthetase gene, found in patients); Homo sapiens [Engel 2009]
- K277T (mutation of the argininosuccinate synthetase gene, found in patients); Homo sapiens [Engel 2009]
- L160P (mutation of the argininosuccinate synthetase gene, found in patients); Homo sapiens [Engel 2009]
- L206P (mutation of the argininosuccinate synthetase gene, found in patients); Homo sapiens [Engel 2009]
- N158del (mutation of the argininosuccinate synthetase gene, found in patients); Homo sapiens [Engel 2009]
- P96H (mutation of the argininosuccinate synthetase gene, found in patients); Homo sapiens [Engel 2009]
- Q311del (mutation of the argininosuccinate synthetase gene, found in patients); Homo sapiens [Engel 2009]
- Q401del (mutation of the argininosuccinate synthetase gene, found in patients); Homo sapiens [Engel 2009]
- R127Q (mutation of the argininosuccinate synthetase gene, found in patients); Homo sapiens [Engel 2009]
- R127W (mutation of the argininosuccinate synthetase gene, found in patients); Homo sapiens [Engel 2009]
- R265C (mutation of the argininosuccinate synthetase gene, found in patients); Homo sapiens [Engel 2009]
- R272C (mutant G280R has no ASS activity, mutants A192V, R272C, and R304W have low ASS activity and abnormal kinetics. A higher Km for citrulline than in wild-type enzyme is obtained with mutants A192V, R272C, and R304W); Homo sapiens [Shaheen 1994]
- R304W (mutant G280R has no ASS activity, mutants A192V, R272C, and R304W have low ASS activity and abnormal kinetics. A higher Km for citrulline than in wild-type enzyme is obtained with mutants A192V, R272C, and R304W); Homo sapiens [Shaheen 1994]
- R344del (mutation of the argininosuccinate synthetase gene, found in patients); Homo sapiens [Engel 2009]
- S341F (mutation of the argininosuccinate synthetase gene, found in patients); Homo sapiens [Engel 2009]
- S79P (mutation of the argininosuccinate synthetase gene, found in patients); Homo sapiens [Engel 2009]
- T284I (mutation of the argininosuccinate synthetase gene, found in patients); Homo sapiens [Engel 2009]
- Y291S (mutation of the argininosuccinate synthetase gene, found in patients); Homo sapiens [Engel 2009]
- Y359D (mutation of the argininosuccinate synthetase gene, found in patients); Homo sapiens [Engel 2009]

Subunits:
- x * 46000, calculated from amino acid sequence; Leishmania donovani [Lakhal-Naouar 2012]
- x * 46000, immunoblot analysis; Mus musculus [Kawahara 2001]
- x * 47000, calculated for His-tagged recombinant protein; Mus musculus, Homo sapiens [Prima 2011]
- x * 48000, SDS-PAGE; Rattus norvegicus [Saheki 1975, Takada 1979b]
- x * 49000, recombinant enzyme, SDS-PAGE; Leishmania donovani [Lakhal-Naouar 2012]
- dimer (2 * 45000, SDS-PAGE under reducing and nonreducing conditions); Sus scrofa [Wakui 1992]
- homotetramer (4 * 45400, Western blot analysis, calculation from the amino acid sequence); Rattus norvegicus [Hammermann 1998]
- homotetramer (each monomer of tetrameric EAS consits of a nucleotide binding domain and a novel catalytic/multimerization domain, subunit/domain structure, subunit interactions); Escherichia coli [Lemke 2002]
- tetramer; Rattus norvegicus [Saheki 1983]
- tetramer (, 4 * 49000, SDS-PAGE in presence of 2-mercaptoethanol); Saccharomyces cerevisiae [Hilger 1979]
- tetramer (2 * 90000, SDS-PAGE in absence of reducing agent); Bos taurus [Ratner 1973]
- tetramer (4 * 43000, SDS-PAGE); Homo sapiens [O'Brien 1979]
- tetramer (4 * 44815, recombinant tAsS, subunit/domain structure, amino acid sequence); Thermus thermophilus [Goto 2002, Goto 2003]
- tetramer (4 * 45000, SDS-PAGE); Homo sapiens [Kimball 1980, Saheki 1983]
- tetramer (4 * 45000, two pairs of monomers crosslinked by disulfide bonds, SDS-PAGE in presence of reducing agent); Bos taurus [Ratner 1973]
- tetramer (4 * 46000, SDS-PAGE); Homo sapiens [Shaheen 1994]
- tetramer (4 * 46500, SDS-PAGE in presence of 2-mercaptoethanol); Bos taurus [Rochovansky 1977, Ratner 1982]
- tetramer (4 * 48000, SDS-PAGE, PAGE with 6 M urea); Rattus norvegicus [Saheki 1977]
- tetramer (two dimers, dimeric and tetrameric interface structures, overview); Homo sapiens [Karlberg 2008]

Molecular weight:
- 158000 Da (gel filtration); Rattus norvegicus [Saheki 1977]
- 175000 Da (gel filtration); Bos taurus [Ratner 1973]
- 180000 Da (gel filtration); Homo sapiens [Kimball 1980, Shaheen 1994]
- 183000 Da (gel filtration); Homo sapiens [O'Brien 1979]
- 185000 Da (gel filtration); Bos taurus, Homo sapiens [Rochovansky 1977, Ratner 1982, Saheki 1983]
- 185000 Da (sucrose density gradient centrifugation); Homo sapiens [Matsuda 1979]
- 207000 Da (sedimentation equilibrium centrifugation); Rattus norvegicus [Saheki 1977]
- 228000 Da (gel filtration); Saccharomyces cerevisiae [Hilger 1979]
- 43000 Da (4 * 43000, SDS-PAGE); Homo sapiens [O'Brien 1979]
- 44815 Da (4 * 44815, recombinant tAsS, subunit/domain structure, amino acid sequence); Thermus thermophilus [Goto 2002, Goto 2003]
- 45000 Da (2 * 45000, SDS-PAGE under reducing and nonreducing conditions); Sus scrofa [Wakui 1992]
- 45000 Da (4 * 45000, SDS-PAGE); Homo sapiens [Kimball 1980, Saheki 1983]
- 45000 Da (4 * 45000, two pairs of monomers crosslinked by disulfide bonds, SDS-PAGE in presence of reducing agent); Bos taurus [Ratner 1973]
- 45000 Da (SDS-PAGE); Mus musculus [Satoh 2006]
- 45400 Da (4 * 45400, Western blot analysis, calculation from the amino acid sequence); Rattus norvegicus [Hammermann 1998]
- 46000 Da (4 * 46000, SDS-PAGE); Homo sapiens [Shaheen 1994]
- 46000 Da (SDS-PAGE); Mus musculus [Guerreiro 2009]
- 46000 Da (x * 46000, calculated from amino acid sequence); Leishmania donovani [Lakhal-Naouar 2012]
- 46000 Da (x * 46000, immunoblot analysis); Mus musculus [Kawahara 2001]
- 46500 Da (4 * 46500, SDS-PAGE in presence of 2-mercaptoethanol); Bos taurus [Rochovansky 1977, Ratner 1982]
- 47000 Da (x * 47000, calculated for His-tagged recombinant protein); Mus musculus, Homo sapiens [Prima 2011]
- 47270 Da (deduced from cDNA); Agaricus bisporus [Wagemaker 2007]
- 48000 Da (4 * 48000, SDS-PAGE, PAGE with 6 M urea); Rattus norvegicus [Saheki 1977]
- 48000 Da (x * 48000, SDS-PAGE); Rattus norvegicus [Saheki 1975, Takada 1979b]
- 48500 Da (deduced from cDNA); Neopyropia yezoensis [Endo 2006]
- 49000 Da (4 * 49000, SDS-PAGE in presence of 2-mercaptoethanol); Saccharomyces cerevisiae [Hilger 1979]
- 49000 Da (x * 49000, recombinant enzyme, SDS-PAGE); Leishmania donovani [Lakhal-Naouar 2012]
- 80000 Da (gel filtration); Sus scrofa [Wakui 1992]
- 90000 Da (2 * 90000, SDS-PAGE in absence of reducing agent); Bos taurus [Ratner 1973]

References:
[Shargool 1971] Shargool, P.D. Purification of argininosuccinate synthetase from cotyledons of germinating peas (1971), Phytochemistry, 10, 2029-2032.
[Ratner 1973] Ratner, S. Enzymes of arginine and urea synthesis (1973), Adv. Enzymol. Relat. Areas Mol. Biol., 39, 1-90.
[Saheki 1975] Saheki, T.; Kusumi, T.; Takada, S.; Katsunuma, T.; Katunuma, N. Crystallization and some properties of argininosuccinate synthetase from rat liver (1975), FEBS Lett., 58, 314-317.
[Saheki 1977] Saheki, T.; Kusumi, T.; Takada, S.; Katsunuma, T. Studies of rat liver argininosuccinate synthetase. I. Physicochemical, catalytic, and immunochemical properties (1977), J. Biochem., 81, 687-696.
[Rochovansky 1977] Rochovansky, O.; Kodowaki, H.; Ratner, S. Biosynthesis of urea. Molecular and regulatory properties of crystalline argininosuccinate synthetase (1977), J. Biol. Chem., 252, 5287-5294.
[Matsuda 1979] Matsuda, Y.; Tsuji, A.; Katunuma, N.; Hayashi, M.; Takahashi, Y. Studies on liver argininosuccinate synthetase in a patient with citrullinemia and in normal subjects (1979), J. Biochem., 85, 191-195.
[Hilger 1979] Hilger, F.; Simon, J.P.; Stalon, V. Yeast argininosuccinate synthetase. Purification, structural and kinetic properties (1979), Eur. J. Biochem., 94, 153-163.
[Takada 1979a] Takada, S.; Saheki, T.; Igarashi, Y.; Katsunuma, T. Studies on rat liver argininosuccinate synthetase. Inhibition by various amino acids (1979), J. Biochem., 85, 1309-1314.
[O'Brien 1979] O'Brien, W.E. Isolation and characterization of argininosuccinate synthetase from human liver (1979), Biochemistry, 18, 5353-5356.
[Takada 1979b] Takada, S.; Kusumi, T.; Saheki, T.; Tsuda, M.; Katsunuma, T. Studies of rat liver argininosuccinate synthetase. The presence of three forms, and their physicochemical, catalytic, and immunochemical properties (1979), J. Biochem., 86, 1353-1359.
[Kimball 1980] Kimball, M.E.; Jacoby, L.B. Purification and properties of argininosuccinate synthetase from normal and canavanine-resistant human lymphoblasts (1980), Biochemistry, 19, 705-709.
[Ratner 1982] Ratner, S. Argininosuccinate synthetase of bovine liver: chemical and physical properties (1982), Proc. Natl. Acad. Sci. USA, 79, 5197-5199.
[Saheki 1983] Saheki, T.; Sase, M.; Nakano, K.; Azuma, F.; Katsunuma, T. Some properties of argininosuccinate synthetase purified from human liver and a comparison with the rat liver enzyme (1983), J. Biochem., 93, 1531-1537.
[Raushell 1983] Raushell, F.M.; Seiglie, J.L. Kinetic mechanism of argininosuccinate synthetase (1983), Arch. Biochem. Biophys., 225, 979-985.
[Kumar 1985] Kumar, S.; Lennane, J.; Ratner, S. Argininosuccinate synthetase: essential role of cysteine and arginine residues in relation to structure and mechanism of ATP activation (1985), Proc. Natl. Acad. Sci. USA, 82, 6745-6749.
[Isayama 1997] Isayama, H.; Nakamura, H.; Kanemura, H.; Kobayashi, K.; Emson, P.C.; Kawabuchi, M.; Tashiro, N. Distribution and co-localization of nitric oxide synthetase and argininosuccinate synthetase in the cat hypothalamus (1997), Arch. Histol. Cytol., 60, 477-492.
[Demarquoy 1995] Demarquoy, J.; Fairand, A.; Gautier, C.; Vaillant, T. Regulation of argininosuccinate synthetase level by corticosteroid and pancreatic hormones during perinatal period (1995), Mol. Cell. Biochem., 143, 47-51.
[Demarquoy 1994] Demarquoy, J.; Fairand, A.; Gautier, C.; Vaillant, R. Demonstration of argininosuccinate synthetase activity associated with mitochondrial membrane: characterization and hormonal regulation (1994), Mol. Cell. Biochem., 136, 145-155.
[Arnt-Ramos 1992] Arnt-Ramos, L.R.; O'Brien, W.E.; Vincent, S.R. Immunohistochemical localization of argininosuccinate synthetase in the rat brain in relation to nitric oxide synthase-containg neurons (1992), Neuroscience, 51, 773-789.
[Wakui 1992] Wakui, H.; Komatsuda, A.; Itoh, H.; Kobayashi, R.; Nakamoto, Y.; Miura, A.B. Renal argininosuccinate synthetase: purification, immunohistochemical localization, and elastin-binding property (1992), Renal Physiol. Biochem., 15, 1-9.
[Yu 1995] Yu, Y.; Terada, K.; Nagasaki, A.; Takiguchi, M.; Mori, M. Preparation of recombinant argininosuccinate synthetase and arguininosuccinate lyase: expression of the enzymes in rat tissues (1995), J. Biochem., 117, 952-957.
[Shaheen 1994] Shaheen, N.; Kobayashi, K.; Terazono, H.; Fukushige, T.; Horiuchi, M.; Saheki, T. Characterization of human wild-type and mutant argininosuccinate synthetase proteins expressed in bacterial cells (1994), Enzyme Protein, 95, 251-264.
[Lemke 2002] Lemke, C.T.; Howell, P.L. Substrate induced conformational changes in argininosuccinate synthetase (2002), J. Biol. Chem., 277, 13074-13081.
[Goto 2002] Goto, M.; Nakajima, Y.; Hirotsu, K. Crystal structure of argininosuccinate synthetase from Thermus thermophilus HB8. Structural basis for the catalytic action (2002), J. Biol. Chem., 277, 15890-15896.
[Goto 2003] Goto, M.; Omi, R.; Miyahara, I.; Sugahara, M.; Hirotsu, K. Structures of argininosuccinate synthetase in enzyme-ATP substrates and enzyme-AMP product forms. Stereochemistry of the catalytic reaction (2003), J. Biol. Chem., 278, 22964-22971.
[Kawahara 2001] Kawahara, K.; Gotoh, T.; Oyadomari, S.; Kajizono, M.; Kuniyasu, A.; Ohsawa, K.; Imai, Y.; Kohsaka, S.; Nakayama, H.; Mori, M. Co-induction of argininosuccinate synthetase, cationic amino acid transporter-2, and nitric oxide synthase in activated murine microglial cells (2001), Mol. Brain Res., 90, 165-173.
[Hammermann 1998] Hammermann, R.; Bliesener, N.; Mossner, J.; Klasen, S.; Wiesinger, H.; Wessler, I.; Racke, K. Inability of rat alveolar macrophages to recycle L-citrulline to L-arginine despite induction of argininosuccinate synthetase mRNA and protein, and inhibition of nitric oxide synthesis by exogenous L-citrulline (1998), Naunyn Schmiedebergs Arch. Pharmacol., 358, 601-607.
[Brasse-Lagnel 2005] Brasse-Lagnel, C.; Lavoinne, A.; Fairand, A.; Vavasseur, K.; Husson, A. IL-1beta stimulates argininosuccinate synthetase gene expression through NF-kappaB in Caco-2 cells (2005), Biochimie, 87, 403-409.
[Goodwin 2004] Goodwin, B.L.; Solomonson, L.P.; Eichler, D.C. Argininosuccinate synthase expression is required to maintain nitric oxide production and cell viability in aortic endothelial cells (2004), J. Biol. Chem., 279, 18353-18360.
[Pendleton 2005] Pendleton, L.C.; Goodwin, B.L.; Solomonson, L.P.; Eichler, D.C. Regulation of endothelial argininosuccinate synthase expression and NO production by an upstream open reading frame (2005), J. Biol. Chem., 280, 24252-24260.
[Goodwin 2007] Goodwin, B.L.; Pendleton, L.C.; Levy, M.M.; Solomonson, L.P.; Eichler, D.C. Tumor necrosis factor-alpha reduces argininosuccinate synthase expression and nitric oxide production in aortic endothelial cells (2007), Am. J. Physiol. Heart Circ. Physiol., 293, H1115-H1121.
[Brasse-Lagnel 2006] Brasse-Lagnel, C.; Lavoinne, A.; Fairand, A.; Vavasseur, K.; Deniel, N.; Husson, A. Biphasic effect of IL-1beta on the activity of argininosuccinate synthetase in Caco-2 cells. Involvement of nitric oxide production (2006), Biochimie, 88, 607-612.
[Bizzoco 2007] Bizzoco, E.; Vannucchi, M.G.; Faussone-Pellegrini, M.S. Transient ischemia increases neuronal nitric oxide synthase, argininosuccinate synthetase and argininosuccinate lyase co-expression in rat striatal neurons (2007), Exp. Neurol., 204, 252-259.
[Satoh 2006] Satoh, M.; Iwahori, T.; Sugawara, N.; Yamazaki, M. Liver argininosuccinate synthase binds to bacterial lipopolysaccharides and lipid A and inactivates their biological activities (2006), J. Endotoxin Res., 12, 21-38.
[Endo 2006] Endo, H.; Ootsuka, S.; Fukuda, S.; Kitade, Y.; Saga, N. Functional complementation of an arginine auxotrophic yeast mutant by an argininosuccinate synthetase from Porphyra yezoensis (Rhodophyta) (2006), J. Phycol., 42, 1066-1071.
[Wagemaker 2007] Wagemaker, M.J.; Eastwood, D.C.; van der Drift, C.; Jetten, M.S.; Burton, K.; Van Griensven, L.J.; Op den Camp, H.J. Argininosuccinate synthetase and argininosuccinate lyase: two ornithine cycle enzymes from Agaricus bisporus (2007), Mycol. Res., 111, 493-502.
[Cruz 2007] Cruz, C.; Egsgaard, H.; Trujillo, C.; Ambus, P.; Requena, N.; Martins-Loucao, M.A.; Jakobsen, I. Enzymatic evidence for the key role of arginine in nitrogen translocation by arbuscular mycorrhizal fungi (2007), Plant Physiol., 144, 782-792.
[Karlberg 2008] Karlberg, T.; Collins, R.; van den Berg, S.; Flores, A.; Hammarstroem, M.; Hoegbom, M.; Holmberg Schiavone, L.; Uppenberg, J. Structure of human argininosuccinate synthetase (2008), Acta Crystallogr. Sect. D, 64, 279-286.
[Goodwin 2008] Goodwin, B.L.; Corbin, K.D.; Pendleton, L.C.; Levy, M.M.; Solomonson, L.P.; Eichler, D.C. Troglitazone up-regulates vascular endothelial argininosuccinate synthase (2008), Biochem. Biophys. Res. Commun., 370, 254-258.
[Corbin 2008] Corbin, K.D.; Pendleton, L.C.; Solomonson, L.P.; Eichler, D.C. Phosphorylation of argininosuccinate synthase by protein kinase A (2008), Biochem. Biophys. Res. Commun., 377, 1042-1046.
[Guei 2008] Guei, T.R.; Liu, M.C.; Yang, C.P.; Su, T.S. Identification of a liver-specific cAMP response element in the human argininosuccinate synthetase gene (2008), Biochem. Biophys. Res. Commun., 377, 257-261.
[Satoh 2008] Satoh, M.; Ando, S.; Shinoda, T.; Yamazaki, M. Clearance of bacterial lipopolysaccharides and lipid A by the liver and the role of argininosuccinate synthase (2008), Innate Immun., 14, 51-60.
[Bowles 2008] Bowles, T.L.; Kim, R.; Galante, J.; Parsons, C.M.; Virudachalam, S.; Kung, H.J.; Bold, R.J. Pancreatic cancer cell lines deficient in argininosuccinate synthetase are sensitive to arginine deprivation by arginine deiminase (2008), Int. J. Cancer, 123, 1950-1955.
[Zhao 2008] Zhao, Y.; Zhang, J.; Li, H.; Li, Y.; Ren, J.; Luo, M.; Zheng, X. An NADPH sensor protein (HSCARG) down-regulates nitric oxide synthesis by association with argininosuccinate synthetase and is essential for epithelial cell viability (2008), J. Biol. Chem., 283, 11004-11013.
[Larovere 2009] Larovere, L.E.; Angaroni, C.J.; Antonozzi, S.L.; Bezard, M.B.; Shimohama, M.; de Kremer, R.D. Citrullinemia type I, classical variant. Identification of ASS-p~G390R (c.1168G>A) mutation in families of a limited geographic area of Argentina: a possible population cluster (2009), Clin. Biochem., 42, 1166-1168.
[Ibarra-Gonzalez 2010] Ibarra-Gonzalez, I.; Fernandez-Lainez, C.; Vela-Amieva, M. Clinical and biochemical characteristics of patients with urea cycle disorders in a developing country (2010), Clin. Biochem., 43, 461-466.
[El Fadili 2009] El Fadili, K.; Drummelsmith, J.; Roy, G.; Jardim, A.; Ouellette, M. Down regulation of KMP-11 in Leishmania infantum axenic antimony resistant amastigotes as revealed by a proteomic screen (2009), Exp. Parasitol., 123, 51-57.
[Engel 2009] Engel, K.; Höhne, W.; Häberle, J. Mutations and polymorphisms in the human argininosuccinate synthetase (ASS1) gene (2009), Hum. Mutat., 30, 300-307.
[Nicholson 2009] Nicholson, L.J.; Smith, P.R.; Hiller, L.; Szlosarek, P.W.; Kimberley, C.; Sehouli, J.; Koensgen, D.; Mustea, A.; Schmid, P.; Crook, T. Epigenetic silencing of argininosuccinate synthetase confers resistance to platinum-induced cell death but collateral sensitivity to arginine auxotrophy in ovarian cancer (2009), Int. J. Cancer, 125, 1454-1463.
[Delage 2010] Delage, B.; Fennell, D.A.; Nicholson, L.; McNeish, I.; Lemoine, N.R.; Crook, T.; Szlosarek, P.W. Arginine deprivation and argininosuccinate synthetase expression in the treatment of cancer (2010), Int. J. Cancer, 126, 2762-2772.
[Guerreiro 2009] Guerreiro, J.R.; Lameu, C.; Oliveira, E.F.; Klitzke, C.F.; Melo, R.L.; Linares, E.; Augusto, O.; Fox, J.W.; Lebrun, I.; Serrano, S.M.; Camargo, A.C. Argininosuccinate synthetase is a functional target for a snake venom anti-hypertensive peptide: role in arginine and nitric oxide production (2009), J. Biol. Chem., 284, 20022-20033.
[Nagasaka 2009] Nagasaka, H.; Tsukahara, H.; Yorifuji, T.; Miida, T.; Murayama, K.; Tsuruoka, T.; Takatani, T.; Kanazawa, M.; Kobayashi, K.; Okano, Y.; Takayanagi, M. Evaluation of endogenous nitric oxide synthesis in congenital urea cycle enzyme defects (2009), Metab. Clin. Exp., 58, 278-282.
[Prima 2011] Prima, V.; Wang, A.; Molina, G.; Wang, K.K.; Svetlov, S.I. Inhibition of LPS toxicity by hepatic argininosuccinate synthase (ASS): Novel roles for ASS in innate immune responses to bacterial infection (2011), Int. Immunopharmacol., 11, 1180-1188.
[Mun 2011] Mun, G.I.; Kim, I.S.; Lee, B.H.; Boo, Y.C. Endothelial argininosuccinate synthetase 1 regulates nitric oxide production and monocyte adhesion under static and laminar shear stress conditions (2011), J. Biol. Chem., 286, 2536-2542.
[Van de Casteele 1990] Van de Casteele, M.; Demarez, M.; Legrain, C.; Glansdorff, N.; Pierard, A. Pathways of arginine biosynthesis in extreme thermophilic archaeo- and eubacteria (1990), J. Gen. Microbiol., 136, 1177-1183.
[Lakhal-Naouar 2012] Lakhal-Naouar, I.; Jardim, A.; Strasser, R.; Luo, S.; Kozakai, Y.; Nakhasi, H.L.; Duncan, R.C. Leishmania donovani argininosuccinate synthase is an active enzyme associated with parasite pathogenesis (2012), PLoS Negl. Trop. Dis., 6, e1849.
[Bateman 2017] Bateman, L.A.; Ku, W.M.; Heslin, M.J.; Contreras, C.M.; Skibola, C.F.; Nomura, D.K. Argininosuccinate synthase 1 is a metabolic regulator of colorectal cancer pathogenicity (2017), ACS Chem. Biol., 12, 905-911 .
[Wu 2015] Wu, D.; Peng, Y.; Zhou, J.; Yang, Y.T.; Rao, C.L.; Bai, S.J.; Zhou, X.Y.; Chen, J.; Liao, L.; Liang, Z.H.; Yang, D.Y.; Xie, P. Identification and validation of argininosuccinate synthase as a candidate urinary biomarker for major depressive disorder (2015), Clin. Chim. Acta, 451, 142-148 .
[Chng 2014] Chng, Y.R.; Ong, J.L.; Ching, B.; Chen, X.L.; Wong, W.P.; Chew, S.F.; Ip, Y.K. Molecular characterization of argininosuccinate synthase and argininosuccinate lyase from the liver of the African lungfish Protopterus annectens, and their mRNA expression levels in the liver, kidney, brain and skeletal muscle during aestivation (2014), J. Comp. Physiol. B, 184, 835-853 .
[Huang 2014] Huang, Z.; Wang, T.S.; Zhao, Y.C.; Zuo, R.J.; Deng, W.B.; Chi, Y.J.; Yang, Z.M. Cyclic adenosine monophosphate-induced argininosuccinate synthase 1 expression is essential during mouse decidualization (2014), Mol. Cell. Endocrinol., 388, 20-31 .
[Miyamoto 2017] Miyamoto, T.; Lo, P.H.Y.; Saichi, N.; Ueda, K.; Hirata, M.; Tanikawa, C.; Matsuda, K. Argininosuccinate synthase 1 is an intrinsic Akt repressor transactivated by p53 (2017), Sci. Adv., 3, e1603204 .
[Sardar 2016] Sardar, A.; Jardim, A.; Ghosh, A.; Mandal, A.; Das, S.; Saini, S.; Abhishek, K.; Singh, R.; Verma, S.; Kumar, A.; Das, P. Genetic manipulation of Leishmania donovani to explore the involvement of argininosuccinate synthase in oxidative stress management (2016), PLoS Negl. Trop. Dis., 10, e0004308 .